Fluorouracil
Rattus norvegicus, Comparative Toxicogenomics Database, MeSH D005472

Fluorouracil results in increased expression of protein:
- Il6, Rela, Tgfb1 (PMID 34665902)
- Myd88, Tlr4, Tnni1 (PMID 34800596)
- Bax, Bcl2 (PMID 38078205)
- Casp3, Mpo (PMID 37335224)
- Il1b, Tnf (PMID 18535404)
- Tfrc, Tp53 (PMID 35101590)
- Epo (PMID 20020992)
- Ptgs2 (PMID 26921358)
- Tp53 (PMID 15459018)

Fluorouracil results in decreased expression of protein:
- Ccnd1, Fgf10, Fgf7 (PMID 39922517)
- Bdnf, Dcx (PMID 18702703)
- Cat (PMID 37335224)
- Gpx4 (PMID 35101590)
- Il10 (PMID 38078205)
- Nos3 (PMID 34800596)

Fluorouracil results in increased expression of mRNA:
- Bax, Bcl2, Bglap, Igf1, Tgfb1 (PMID 16888818)
- Tnf (PMID 34665902)

Fluorouracil results in decreased activity of protein:
- Cat, Gpx1, Sod1 (PMID 29117755)
- Dpyd (PMID 9893640)
- Tyms (PMID 9299594)

Fluorouracil results in increased phosphorylation of protein:
- Akt1, Gsk3b, Mapk8 (PMID 39922517)

Fluorouracil affects the expression of protein:
- Bax, Bcl2 (PMID 39922517)
- Rela (PMID 18535404)

Fluorouracil affects the localization of protein:
- Nfe2l2, Nfkb1 (PMID 26921358)

Fluorouracil results in decreased expression of mRNA:
- Casp3 (PMID 19815060)

Fluorouracil results in increased cleavage of protein:
- Casp3 (PMID 34800596)

Fluorouracil affects the expression of mRNA:
- Hmox1 (PMID 22954530)

Fluorouracil results in increased activity of protein:
- Mpo (PMID 26921358)

Interactions in context:
- AQP9 protein results in increased uptake of Fluorouracil (PMID 9733774)
- Fluorouracil inhibits the reaction [Diethylnitrosamine results in decreased expression of BAD mRNA] (PMID 31129132)
- Fluorouracil inhibits the reaction [Diethylnitrosamine results in decreased expression of BAX mRNA] (PMID 31129132)
- Fluorouracil inhibits the reaction [Diethylnitrosamine results in increased expression of BCL2 mRNA] (PMID 31129132)
- Fluorouracil inhibits the reaction [Diethylnitrosamine results in increased expression of BCL2 protein] (PMID 31129132)
- Fluorouracil inhibits the reaction [Diethylnitrosamine results in increased expression of BCL2L1 mRNA] (PMID 31129132)
- Fluorouracil inhibits the reaction [Diethylnitrosamine results in increased expression of BCL2L1 protein] (PMID 31129132)
- Bosentan inhibits the reaction [Fluorouracil results in increased cleavage of CASP3 protein] (PMID 34800596)
- [diacerein co-treated with Fluorouracil] inhibits the reaction [Trichloroacetic Acid results in decreased cleavage of CASP3 protein] (PMID 34794354)
- Fluorouracil inhibits the reaction [Diethylnitrosamine results in decreased expression of CASP3 mRNA] (PMID 31129132)
- Fluorouracil inhibits the reaction [Diethylnitrosamine results in decreased expression of CASP3 protein] (PMID 31129132)
- Silybin inhibits the reaction [Fluorouracil results in increased expression of CASP3 protein] (PMID 37335224)
- Fluorouracil inhibits the reaction [Diethylnitrosamine results in decreased expression of CASP9 mRNA] (PMID 31129132)
- Fluorouracil inhibits the reaction [Diethylnitrosamine results in decreased expression of CASP9 protein] (PMID 31129132)
- [Fluorouracil co-treated with Leucovorin co-treated with 1,2-Dimethylhydrazine] results in increased expression of CAT protein (PMID 32524861)
- Silybin inhibits the reaction [Fluorouracil results in decreased expression of CAT protein] (PMID 37335224)
- [gimeracil co-treated with Fluorouracil] results in decreased expression of CD44 (PMID 12364819)
- [CYP2B1 co-treated with CDA] results in increased susceptibility to Fluorouracil (PMID 10811482)
- [CYP2B1 co-treated with CDA] results in increased susceptibility to [Ifosfamide co-treated with Fluorouracil] (PMID 10811482)
- Fluorouracil results in increased expression of and affects the localization of CTNNB1 protein (PMID 39922517)
- CYP1A1 protein results in increased metabolism of Fluorouracil (PMID 17230597)
- Fluorouracil inhibits the reaction [Diethylnitrosamine results in increased expression of GPT protein] (PMID 31129132)
- ferrostatin-1 inhibits the reaction [Fluorouracil results in decreased expression of GPX4 protein] (PMID 35101590)
- [diacerein co-treated with Fluorouracil] inhibits the reaction [Trichloroacetic Acid results in increased expression of HIF1A protein] (PMID 34794354)
- Fluorouracil inhibits the reaction [Trichloroacetic Acid results in increased expression of HIF1A protein] (PMID 34794354)
- [Thymol co-treated with Fluorouracil] results in increased expression of IL10 protein (PMID 34665902)
- [diacerein co-treated with Fluorouracil] inhibits the reaction [Trichloroacetic Acid results in increased expression of IL1B protein] (PMID 34794354)
- Fluorouracil inhibits the reaction [1,2-Dimethylhydrazine results in increased expression of IL6 protein] (PMID 25824412)
- Thymol inhibits the reaction [Fluorouracil results in increased expression of IL6 protein] (PMID 34665902)
- Ascorbic Acid inhibits the reaction [Fluorouracil results in increased activity of MPO protein] (PMID 26921358)
- Silybin inhibits the reaction [Fluorouracil results in increased expression of MPO protein] (PMID 37335224)
- Bosentan inhibits the reaction [Fluorouracil results in increased expression of MYD88 protein] (PMID 34800596)
- Ascorbic Acid promotes the reaction [Fluorouracil affects the localization of NFE2L2 protein] (PMID 26921358)
- Ascorbic Acid inhibits the reaction [Fluorouracil affects the localization of NFKB1 protein] (PMID 26921358)
- Fluorouracil inhibits the reaction [Diethylnitrosamine results in increased expression of NOS2 mRNA] (PMID 31129132)
- Bosentan inhibits the reaction [Fluorouracil results in decreased expression of NOS3 protein] (PMID 34800596)
- Fluorouracil inhibits the reaction [Diethylnitrosamine results in decreased expression of NOS3 mRNA] (PMID 31129132)
- [diacerein co-treated with Fluorouracil] inhibits the reaction [Trichloroacetic Acid results in increased expression of PCNA protein] (PMID 34794354)
- Fluorouracil inhibits the reaction [Trichloroacetic Acid results in increased expression of PCNA protein] (PMID 34794354)
- Ascorbic Acid inhibits the reaction [Fluorouracil results in increased expression of PTGS2 protein] (PMID 26921358)
- Thymol inhibits the reaction [Fluorouracil results in increased expression of PTGS2 protein] (PMID 34665902)
- Bosentan inhibits the reaction [Fluorouracil results in increased expression of RELA protein] (PMID 34800596)
- Thymol inhibits the reaction [Fluorouracil results in increased expression of RELA protein] (PMID 34665902)
- ferrostatin-1 inhibits the reaction [Fluorouracil results in increased expression of TFRC protein] (PMID 35101590)
- Thymol inhibits the reaction [Fluorouracil results in increased expression of TGFB1 mRNA] (PMID 34665902)
- Thymol inhibits the reaction [Fluorouracil results in increased expression of TGFB1 protein] (PMID 34665902)
- Bosentan inhibits the reaction [Fluorouracil results in increased expression of TLR4 protein] (PMID 34800596)
- Fluorouracil inhibits the reaction [1,2-Dimethylhydrazine results in increased expression of TNF protein] (PMID 25824412)
- Silybin inhibits the reaction [Fluorouracil results in increased expression of TNF protein] (PMID 37335224)
- Thymol inhibits the reaction [Fluorouracil results in increased expression of TNF mRNA] (PMID 34665902)
- Thymol inhibits the reaction [Fluorouracil results in increased expression of TNF protein] (PMID 34665902)
- Bosentan inhibits the reaction [Fluorouracil results in increased expression of TNNI1 protein] (PMID 34800596)
- Fluorouracil promotes the reaction [Acetaminophen results in increased phosphorylation of TP53 protein] (PMID 16330492)
- Tetrachlorodibenzodioxin inhibits the reaction [Fluorouracil results in increased expression of TP53 protein] (PMID 15459018)
- ferrostatin-1 inhibits the reaction [Fluorouracil results in increased expression of TRP53 protein] (PMID 35101590)
- [diacerein co-treated with Fluorouracil] inhibits the reaction [Trichloroacetic Acid results in increased expression of VEGFA protein] (PMID 34794354)

Effects on cell and tissue processes:
- Fluorouracil results in increased apoptotic body, in Hair, Cell Line, Transformed (PMID 39922517)
- [Fluorouracil co-treated with diacerein] inhibits the reaction [Trichloroacetic Acid results in increased apoptotic chromosome condensation], in Hepatocytes (PMID 34794354)
- [Fluorouracil co-treated with Irinotecan] results in increased apoptotic process, in Hepatocytes, Cell Line, Tumor (PMID 15754201)
- Fluorouracil results in increased apoptotic process, in Cell Line, Jejunum (PMID 18320312)
- Fluorouracil results in increased apoptotic process, in Intestines, Epithelial Cells, Cells, Cultured (PMID 20844880)
- Fluorouracil results in increased apoptotic process, in Pancreas, Cell Line, Tumor (PMID 15534911)
- Fluorouracil results in increased apoptotic process, in Bone and Bones, Osteoblasts (PMID 16888818)
- Fluorouracil results in increased apoptotic process, in Growth Plate, Cartilage, Chondrocytes (PMID 16888818)
- IL1RN protein results in decreased susceptibility to [Fluorouracil results in increased apoptotic process], in Intestines, Epithelial Cells, Cells, Cultured (PMID 20844880)
- [TP53 co-treated with Fluorouracil] results in increased apoptotic process (PMID 15534911)
- Vorinostat promotes the reaction [[Irinotecan co-treated with Fluorouracil] results in increased apoptotic process], in Hepatocytes, Cell Line, Tumor (PMID 15754201)
- alanylglutamine inhibits the reaction [Fluorouracil results in decreased cell population proliferation], in Cell Line, Jejunum (PMID 18320312)
- Fluorouracil results in decreased cell population proliferation, in Cell Line, Jejunum (PMID 18320312)
- Fluorouracil results in decreased cell population proliferation, in Embryonic Structures (PMID 9299594)
- Fluorouracil results in decreased cell population proliferation, in Pancreas, Cell Line, Tumor (PMID 15534911)
- Fluorouracil results in decreased cell population proliferation, in Growth Plate, Cartilage, Chondrocytes (PMID 16888818)
- Fluorouracil results in decreased cell population proliferation, in Bone and Bones, Osteoblasts (PMID 16888818)
- Fluorouracil results in decreased cell population proliferation, in Stomach, Epithelial Cells, Cell Line (PMID 18594983)
- Fluorouracil results in decreased cell population proliferation, in Dentate Gyrus (PMID 19914299)
- [Fluorouracil results in decreased cell population proliferation] which results in decreased activity of TYMS protein, in Embryonic Structures (PMID 9299594)
- Fluoxetine inhibits the reaction [Fluorouracil results in decreased cell population proliferation], in Dentate Gyrus (PMID 19914299)
- [TP53 co-treated with Fluorouracil] results in decreased cell population proliferation (PMID 15534911)
- TP53 promotes the reaction [Fluorouracil results in decreased cell population proliferation], in Pancreas, Cell Line, Tumor (PMID 15534911)
- Fluorouracil results in decreased cell redox homeostasis, in Intestine, Small (PMID 29117755)
- ferrostatin-1 inhibits the reaction [[Fluorouracil affects cellular iron ion homeostasis] which results in increased abundance of Iron], in Myoblasts, Cell Line (PMID 35101590)
- Fluorouracil affects cellular iron ion homeostasis, in Myoblasts, Cell Line (PMID 35101590)
- [Fluorouracil affects cellular iron ion homeostasis] which results in increased abundance of Iron, in Myoblasts, Cell Line (PMID 35101590)
- Fluorouracil results in decreased cellular metabolic process, in Myoblasts, Cell Line (PMID 35101590)
- Fluorouracil results in decreased cellular metabolic process, in Hair, Cell Line, Transformed (PMID 39922517)
- Fluorouracil inhibits the reaction [Diethylnitrosamine results in increased cholesterol biosynthetic process], in Serum (PMID 31129132)
- Fluorouracil results in increased chromatin remodeling, in Hair, Cell Line, Transformed (PMID 39922517)
- Bosentan inhibits the reaction [[Fluorouracil results in increased detection of oxidative stress] which results in increased abundance of Malondialdehyde], in Heart (PMID 34800596)
- [diacerein co-treated with Fluorouracil] inhibits the reaction [[Trichloroacetic Acid results in increased detection of oxidative stress] which results in decreased abundance of Glutathione], in Liver (PMID 34794354)
- [diacerein co-treated with Fluorouracil] inhibits the reaction [[Trichloroacetic Acid results in increased detection of oxidative stress] which results in increased abundance of Malondialdehyde], in Liver (PMID 34794354)
- [Fluorouracil co-treated with Leucovorin co-treated with 1,2-Dimethylhydrazine] results in increased detection of oxidative stress, in Colon (PMID 32524861)
- [[Fluorouracil co-treated with Leucovorin co-treated with 1,2-Dimethylhydrazine] results in increased detection of oxidative stress] which results in increased abundance of Malondialdehyde, in Colon (PMID 32524861)
- [[Fluorouracil co-treated with Leucovorin co-treated with 1,2-Dimethylhydrazine] results in increased detection of oxidative stress] which results in increased protein oxidation, in Colon (PMID 32524861)
- Fluorouracil inhibits the reaction [[Trichloroacetic Acid results in increased detection of oxidative stress] which results in increased abundance of Malondialdehyde], in Liver (PMID 34794354)
- Fluorouracil results in increased detection of oxidative stress, in Heart (PMID 34800596)
- Fluorouracil results in increased detection of oxidative stress, in Intestines (PMID 34665902)
- [Fluorouracil results in increased detection of oxidative stress] which results in decreased abundance of Glutathione, in Intestines (PMID 34665902)
- [Fluorouracil results in increased detection of oxidative stress] which results in increased abundance of Malondialdehyde, in Heart (PMID 34800596)
- [Fluorouracil results in increased detection of oxidative stress] which results in increased abundance of Thiobarbituric Acid Reactive Substances, in Intestines (PMID 34665902)
- Thymol inhibits the reaction [[Fluorouracil results in increased detection of oxidative stress] which results in decreased abundance of Glutathione], in Intestines (PMID 34665902)
- Thymol inhibits the reaction [[Fluorouracil results in increased detection of oxidative stress] which results in increased abundance of Thiobarbituric Acid Reactive Substances], in Intestines (PMID 34665902)
- Fluorouracil results in increased DNA modification, in Ovary (PMID 37335224)
- [Fluorouracil results in increased DNA modification] which results in increased abundance of 8-Hydroxy-2'-Deoxyguanosine, in Ovary (PMID 37335224)
- Silybin inhibits the reaction [[Fluorouracil results in increased DNA modification] which results in increased abundance of 8-Hydroxy-2'-Deoxyguanosine], in Ovary (PMID 37335224)
- Fluorouracil affects drinking behavior (PMID 34665902)
- Thymol inhibits the reaction [Fluorouracil affects drinking behavior] (PMID 34665902)
- [Fluorouracil affects mitotic cell cycle process] which results in increased G2/M transition of mitotic cell cycle, in Hair, Cell Line, Transformed (PMID 39922517)
- Fluorouracil inhibits the reaction [Diethylnitrosamine results in increased glutathione biosynthetic process], in Liver (PMID 31129132)
- Bosentan inhibits the reaction [[Fluorouracil affects glutathione metabolic process] which results in decreased abundance of Glutathione], in Heart (PMID 34800596)
- Fluorouracil affects glutathione metabolic process, in Heart (PMID 34800596)
- [Fluorouracil affects glutathione metabolic process] which results in decreased abundance of Glutathione, in Heart (PMID 34800596)
- Fluorouracil results in increased hydrogen peroxide biosynthetic process, in Intestine, Small (PMID 29117755)
- Bosentan inhibits the reaction [Fluorouracil results in increased leukocyte migration involved in inflammatory response], in Myocardium (PMID 34800596)
- [Fluorouracil co-treated with diacerein] inhibits the reaction [Trichloroacetic Acid results in increased leukocyte migration involved in inflammatory response], in Hepatocytes (PMID 34794354)
- Fluorouracil results in increased leukocyte migration involved in inflammatory response, in Myocardium (PMID 34800596)
- Fluorouracil results in increased leukocyte migration involved in inflammatory response, in Intestines (PMID 34665902)
- Fluorouracil results in increased leukocyte migration involved in inflammatory response, in Ovary (PMID 37335224)
- Silybin inhibits the reaction [Fluorouracil results in increased leukocyte migration involved in inflammatory response], in Ovary (PMID 37335224)
- Thymol inhibits the reaction [Fluorouracil results in increased leukocyte migration involved in inflammatory response], in Intestines (PMID 34665902)
- Fluorouracil results in increased lipid catabolic process, in Intestine, Small (PMID 29117755)
- Fluorouracil results in increased lipid oxidation, in Ovary (PMID 37335224)
- [Fluorouracil results in increased lipid oxidation] which results in increased abundance of Malondialdehyde, in Ovary (PMID 37335224)
- Silybin inhibits the reaction [[Fluorouracil results in increased lipid oxidation] which results in increased abundance of Malondialdehyde], in Ovary (PMID 37335224)
- Ascorbic Acid inhibits the reaction [[Fluorouracil results in increased membrane lipid catabolic process] which results in increased abundance of Malondialdehyde], in Liver (PMID 26921358)
- [Fluorouracil results in increased membrane lipid catabolic process] which results in increased abundance of Malondialdehyde, in Liver (PMID 26921358)
- Cyclic AMP promotes the reaction [Fluorouracil affects micronucleus organization], in Erythrocytes, Micronuclei, Chromosome-Defective (PMID 18621143)
- Fluorouracil affects mitotic cell cycle process, in Hair, Cell Line, Transformed (PMID 39922517)
- [Fluorouracil affects mitotic cell cycle process] which results in decreased mitotic G1 phase, in Hair, Cell Line, Transformed (PMID 39922517)
- [Fluorouracil affects mitotic cell cycle process] which results in increased mitotic S phase, in Hair, Cell Line, Transformed (PMID 39922517)
- [Fluorouracil co-treated with diacerein] inhibits the reaction [Trichloroacetic Acid results in increased necrotic cell death], in Hepatocytes (PMID 34794354)
- [Fluorouracil co-treated with Leucovorin co-treated with 1,2-Dimethylhydrazine] results in increased pH reduction, in Colon (PMID 32524861)
- Fluorouracil affects prostaglandin metabolic process, in Intestines (PMID 34665902)
- [Fluorouracil affects prostaglandin metabolic process] which results in increased abundance of Dinoprostone, in Intestines (PMID 34665902)
- Fluorouracil affects protein export from nucleus, in Hair, Cell Line, Transformed (PMID 39922517)
- [Fluorouracil affects protein export from nucleus] which results in increased export of CTNNB1 protein, in Hair, Cell Line, Transformed (PMID 39922517)
- ferrostatin-1 inhibits the reaction [[Fluorouracil affects reactive oxygen species metabolic process] which results in increased abundance of Reactive Oxygen Species], in Myoblasts, Cell Line (PMID 35101590)
- Fluorouracil affects reactive oxygen species metabolic process, in Myoblasts, Cell Line (PMID 35101590)
- [Fluorouracil affects reactive oxygen species metabolic process] which results in increased abundance of Reactive Oxygen Species, in Myoblasts, Cell Line (PMID 35101590)
- [Fluorouracil co-treated with Leucovorin co-treated with 1,2-Dimethylhydrazine] affects regulation of heart rate, in Heart (PMID 32524861)
- Fluorouracil inhibits the reaction [Diethylnitrosamine results in increased triglyceride biosynthetic process], in Serum (PMID 31129132)
